# Kcna1-Lgi1 complex
Organism: Rattus norvegicus
Source: CORUM 5.0

Subunits:
- Kcna1
- Lgi1